# TrpR regulon

Organism: Salmonella typhimurium LT2
Source: RegPrecise 3
Regulator type: Transcription factor
Regulation mode: repressor
Size: 11 genes in 5 operons
Method: comparative genomics reconstruction; positions are relative to the first gene's start codon

Regulated operons:
Operon trpE-trpD-trpC-trpB-trpA
  Site: CGAACTAGTTAACTAGTACG at -186 (score 6.3)
  trpE (STM1723): Anthranilate synthase, aminase component (EC 4.1.3.27)
  trpD (STM1724): Anthranilate synthase, amidotransferase component (EC 4.1.3.27) / Anthranilate phosphoribosyltransferase (EC 2.4.2.18)
  trpC (STM1725): Indole-3-glycerol phosphate synthase (EC 4.1.1.48) / Phosphoribosylanthranilate isomerase (EC 5.3.1.24)
  trpB (STM1726): Tryptophan synthase beta chain (EC 4.2.1.20)
  trpA (STM1727): Tryptophan synthase alpha chain (EC 4.2.1.20)
Operon trpR
  Site: TGTACTCGTGTAACAGTACA at -34 (score 5.6)
  trpR (STM4583): Trp operon repressor
Operon mtr
  Site: TGTACTCGTGTACTGGTACA at -72 (score 5.9)
  mtr (STM3279): Tryptophan-specific transport protein
Operon aroL-yaiA-aroM
  Site: TGTACTAGTTAGATGATATG at -79 (score 5.1)
  aroL (STM0388): Shikimate kinase III (EC 2.7.1.71)
  yaiA (STM0389): putative cytoplasmic protein
  aroM (STM0390): AroM family protein
Operon aroH
  Site: TGTACTAGCAAACTAGTTTA at -163 (score 4.9)
  aroH (STM1347): 2-keto-3-deoxy-D-arabino-heptulosonate-7-phosphate synthase (EC 2.5.1.54)

Biological process: Tryptophan biosynthesis
Effector: Tryptophan
Regulator family: TrpR
Regulator locus tag: STM4583
Regulog: TrpR - Enterobacteriales
